MNXR102854: Phosphatidylinositol phospholipase C (C16:0,C18:1)

Reaction: 1D-myo-inositol 1-phosphate + Diacylglycerol (homo sapiens, C16:0, C18:1) cytosol = Phosphatidylinositol (homo sapiens, C16:0, C18:1) + H2O
Not balanced or not checked.

The same reaction in each source database:
- BiGG PIPLC_16_0_18_1 (Phosphatidylinositol phospholipase C (C16:0,C18:1)): H+ + 1D-myo-Inositol 1-phosphate + Diacylglycerol (homo sapiens, C16:0, C18:1) cytosol = H2O H2O + Phosphatidylinositol (homo sapiens, C16:0, C18:1)
